Pathway figure: Heating maps of DEGs associated with plant hormone signal transduction in different grades of C
Paper: Integrative analysis of endogenous phytohormones and transcriptomics reveals mechanism of light-induced callus formation in tea (Camellia sinensis) cuttings. Ying Gao, et al. BMC Plant Biol. 2026;26(NA). PMC12980969, F7

Caption: Heating maps of DEGs associated with plant hormone signal transduction in different grades of C. sinensis cuttings. From top to bottom, the three panels show DEGs involved in the signal transduction pathways of auxins, CTKs, and ABA, respectively. The red squares are upstream and the blue squares are downstream
